MNXR191738: reaction in the MetaNetX namespace

Reaction: 2 coniferyl alcohol radical (MNXM1106916) = (+)-pinoresinol (MNXM5999)
Mass and charge balanced.
Compounds:
- coniferyl alcohol radical (MNXM1106916; metacycM:CPD-18761), C10H11O3, charge 0, SMILES COC1=C/C(=C/[CH]CO)C=CC1=O
- (+)-pinoresinol (MNXM5999; chebi:40), C20H22O6, charge 0, SMILES COC1=C(O)C=CC([C@H]2OC[C@H]3[C@@H]2CO[C@@H]3C2=CC(OC)=C(O)C=C2)=C1

The same reaction in each source database:
- MetaCyc RXN-8677: 2 coniferyl alcohol radical => (+)-pinoresinol
- ModelSEED rxn45191: 2 coniferyl alcohol radical = (+)-Pinoresinol
